Regulator: RING E3 ligase
Type: protein family
Organism: Homo sapiens
Identifier: SIGNOR-PF106
Members: TMEM129, MEX3A, TRIM43B, RNF222, TRIM49B, TRIM64, TRIM64B, TRIM75, TRIM64C, RFPL4A, MARCHF11, NEURL1B, RNF212B, TRIM49D1, RNF223, RFPL4AL1, TRIM77, RNF225, RNF103, TRAF5, PEX12, TRIM38, KMT2D, MDM4, TRIM24, MID1, RNF113A, O34567, PJA2, SIAH2, PRKN, MGRN1, MARCHF6, PEX10, TRIM13, RNF40, TRIM3, MYCBP2, RFPL1, RFPL2, RFPL3, NEURL1, RNF8, LTN1, UBOX5, TRIM37, UBE4B, ZFPL1, ARIH2, CNOT4, TRIM49, TRIM49C, RNF224, TRIM27, RAG1, TRIM21, CBL, PEX2, PML, BMI1, PCGF2, TRIM23, BRCA1, VPS41, RNF144A, MNAT1, TTC3, RBX1, RNF4, XIAP, MDM2, MECOM, RING1, TRIM26, TRAF2, NFX1, TRIM32, MKRN3, TRAF3, RLF, CBLB, MAP3K1, MKRN4P, BIRC3, BIRC2, RAPSN, UBE4A, TRIM25, HLTF, SHPRH, LONRF1, LONRF2, RNF151, TRIM71, ZXDC, PCGF3, RNF212, TRIM60, LONRF3, TRIM61, RNFT1, MARCHF8, DCST1, RNF187, RC3H1, MEX3C, RNF220, RNF20, OBI1, RNF123, RNF213, RNF43, TRIM68, PLAG1, TRIM40, RFWD3, TRIM65, WDR59, TRAF7, LRSAM1, NHLRC1, Q6ZMK1, PDZRN4, TRIM72, RNF19B, MEX3B, RNF111, NFXL1, RNF207, RNF165, TRIM67, RFPL4B, CBLL1, RNF44, MAEA, RNF144B, TRIM46, BRAP, IRF2BP2, RBBP6, SH3RF1, PCGF5, RNF180, SYVN1, MARCHF3, ZNF598, TRIM74, TRIM73, DTX2, TRIM69, MEX3D, RNF130, TRIM50, DTX1, DZIP3, MARCHF9, MIB1, IRF2BP1, RNF135, SIAH1, SIAH3, TRIM59, CUL9, TRIM48, TRIM42, IHO1, TRIM22, RNF168, RNF113B, VPS8, LNX2, RNF175, RNF10, RNF182, RNF148, CBLL2, RNF152, DTX3, TRIML1, WDSUB1, MARCHF10, ZNF511, RNF149, RNF169, RNF214, ZNRF1, ZSWIM2, KMT2C, TRIM58, PJA1, ZNRF2, COP1, LNX1, RNF217, MARCHF1, DTX3L, RNF128, SH3RF2, SH3RF3, RNF139, NSMCE1, TRIM41, RNF138, RNF141, RNF133, ZNRF4, MYLIP, RFFL, RNF34, TRIM63, MUL1, RNF166, TRIM52, MIB2, RNF25, TRIM43, BIRC7, RNF183, RSPRY1, NEURL3, RNF31, CHFR, RNF125, RNFT2, TRIM11, RMND5B, RNF185, RNF170, ZNF521, TRIM47, RNF145, BIRC8, RCHY1, UHRF2, RNF157, UHRF1, RNF2, SCAF11, CGRRF1, BARD1, RNF5, TRIM56, TRIM51, PCGF1, TRAF4, RNF126, TRIM62, TRAIP, PHF7, RNF17, RNF26, PCGF6, TRIM34, RBCK1, ZNF341, TRIM54, TRIM55, TRIM8, TRIM31, TRIM15, TRIM9, TRIM7, TRIM6, TRIM5, TRIM4, TRIM2, UNK, MKRN2, RNF32, RNF38, RNF208, IRF2BPL, VPS11, RNF39, RNF41, RNF167, RMND5A, TRIM45, RNF121, MARCHF7, UNKL, RNF122, RC3H2, Q9HC17, TRIM39, CCNB1IP1, TRIM36, TOPORS, RAD18, RNF146, RLIM, FANCL, RNF216, MARCHF5, RNF186, ANAPC11, BFAR, KCMF1, MARCHF2, RNF181, PHRF1, VPS18, MARCHF4, ANKIB1, RNF7, RNF14, TRIM10, MKRN1, MID2, AMFR, RNF150, ZNRF3, CBLC, RNF112, PLAGL1, TRIM33, TRIM35, PDZRN3, RNF24, RNF6, DTX4, ZBTB12, RNF11, TRAF6, RNF115, ARIH1, RNF114, TRIM17, RNF215

Targets:
1. RING E3 ligase (protein family) is a component of Ub:RING_E3 (complex). PMID 34199813